HIKESHI: pathway-derived functional interactions
Reactome functional interaction network. Organism: Homo sapiens.

HIKESHI is acted on by [catalysis] AAAS, DNAJB1, DNAJB6, DNAJC2, DNAJC7, NDC1, NUP107, NUP133, NUP153, NUP155, NUP160, NUP188, NUP205, NUP210, NUP214, NUP35, NUP37, NUP42, NUP43, NUP50, NUP54, NUP58, NUP62, NUP85, NUP88, NUP93, NUP98, POM121, POM121C, RAE1, RANBP2, SEC13, SEH1L, TPR.
HIKESHI is functionally linked, without direction, to [same complex, shared input] HSPA1B.